BRMS1L (Homo sapiens): relations recorded in Comparative Toxicogenomics Database

BRMS1L is affected by (-)-demecolcine [PMID 23649840]; 2,2',4,4'-Tetrabromodiphenyl ether [PMID 23146750]; FR900359 [PMID 37730182]; N(alpha)-methyl-L-tryptophan [PMID 31054353]; aflatoxin B1 [PMID 21641981]; aflatoxin M1 [PMID 30928695]; azoxystrobin [PMID 33512557]; benzo[a]pyrene [PMID 22316170, 26238291]; benzo[a]pyrene diol epoxide I [PMID 19150397, 26238291]; cadmium atom [PMID 35301059]; cisplatin [PMID 27392435]; deguelin [PMID 33512557]; dicrotophos [PMID 28302478]; ethyl methanesulfonate [PMID 23649840]; formaldehyde [PMID 23649840]; leflunomide [PMID 28988120]; methyl methanesulfonate [PMID 23649840]; paracetamol [PMID 22230336]; rotenone [PMID 33512557]; urethane [PMID 28818685]; valproic acid [PMID 23179753, 25979313]; vorinostat [PMID 27188386].